MNXR198575: (2E,6E)-farnesyl-diphosphate:isopentenyl-diphosphate farnesyltranstransferase (adding 7 isopentenyl units)

Reaction: 7 diphosphate (MNXM11) + all-trans-Decaprenyl diphosphate (MNXM1371338) = (2E,6E)-farnesyl diphosphate (MNXM1363833) + 3 H(+) (MNXM1) + 7 isopentenyl diphosphate (MNXM83)
Mass and charge balanced.
Compounds:
- diphosphate (MNXM11; chebi:33019), HO7P2, charge -3, SMILES [H]OP(=O)([O-])OP(=O)([O-])[O-]
- all-trans-Decaprenyl diphosphate (MNXM1371338; keggC:C17432), C50H84O7P2, charge 0, SMILES CC(C)=CCC/C(C)=C/CC/C(C)=C/CC/C(C)=C/CC/C(C)=C/CC/C(C)=C/CC/C(C)=C/CC/C(C)=C/CC/C(C)=C/CC/C(C)=C/COP(=O)(O)OP(=O)(O)O
- (2E,6E)-farnesyl diphosphate (MNXM1363833; chebi:175763), C15H25O7P2, charge -3, SMILES CC(C)=CCC/C(C)=C/CC/C(C)=C/COP(=O)([O-])OP(=O)([O-])[O-]
- H(+) (MNXM1; mnx:PROTON), H, charge 1, SMILES [H+]
- isopentenyl diphosphate (MNXM83; chebi:128769), C5H9O7P2, charge -3, SMILES C=C(C)CCOP(=O)([O-])OP(=O)([O-])[O-]
EC numbers: 2.5.1.91 (all-trans-decaprenyl-diphosphate synthase)

The same reaction in each source database:
- KEGG R09249 ((2E,6E)-farnesyl-diphosphate:isopentenyl-diphosphate farnesyltranstransferase (adding 7 isopentenyl units)): trans,trans-Farnesyl diphosphate + 7 Isopentenyl diphosphate <=> all-trans-Decaprenyl diphosphate + 7 Diphosphate
